VDR (Homo sapiens): relations recorded in Comparative Toxicogenomics Database (part 1 of 2)
This database curates links between chemicals and genes. Its gene-to-gene pairs are inferred by rule, often only because both genes are linked to the same chemical, so the cited papers may not show a direct effect.

VDR catalyses a step that follows the step catalysed by AGT [PMID 15883634, 16048257, 18331727]; ATP2B1 [PMID 15883634, 16048257, 16452157]; ATP2B4 [PMID 15883634, 16048257, 16452157]; BDKRB2 [PMID 15363968, 15883634, 16048257, 17571167]; CASR [PMID 15883634, 16048257, 17041782, 21562303]; CAV3 [PMID 15883634, 16048257, 21294223]; CCL11 [PMID 10984371, 15883634, 16048257]; CCL13 [PMID 10984371, 15883634, 16048257]; CCL2 [PMID 10984371, 15883634, 16048257]; CCL5 [PMID 10984371, 15883634, 16048257]; CCL7 [PMID 10984371, 15883634, 16048257]; CHRNA7 [PMID 15883634, 16048257, 21051662, 21715663]; CHRNB2 [PMID 15883634, 16048257, 21715663]; CXCL10 [PMID 15883634, 16048257, 25833952]; CXCL12 [PMID 10984371, 11872090, 15883634, 16048257]; CXCL2 [PMID 15883634, 16048257, 25833952]; CXCL5 [PMID 15883634, 16048257, 25833952]; CXCL8 [PMID 10984371, 15883634, 16048257]; CXCL9 [PMID 15883634, 16048257, 25833952]; CXCR2 [PMID 15883634, 16048257, 25833952]; CXCR3 [PMID 15883634, 16048257, 25833952]; CYP2E1 [PMID 15883634, 16048257, 19028543]; EDN1 [PMID 15883634, 16048257, 19429182]; F2 [PMID 2125206, 15883634, 16048257]; F2RL1 [PMID 15883634, 16048257, 17571167].
VDR catalyses a step that follows the step catalysed by F2RL3 [PMID 15883634, 16048257, 16702038]; HRH1 [PMID 2419744, 15883634, 16048257, 32061592]; IFNG [PMID 15883634, 16048257, 23747339]; IL1B [PMID 15883634, 16048257, 23747339]; KNG1 [PMID 15363968, 15883634, 16048257]; P2RX7 [PMID 15883634, 16048257]; PDGFB [PMID 15883634, 16048257, 19576918]; PRKD1 [PMID 15471852, 15883634, 16048257]; RYR1 [PMID 15883634, 16048257, 16372898, 18719443]; TNF [PMID 15883634, 16048257, 23747339]; TRPA1 [PMID 15883634, 16048257, 17314320, 17684094, 19507004]; TRPC1 [PMID 15883634, 16048257, 24953315]; TRPC6 [PMID 11535132, 15883634, 16048257, 21562303]; TRPV1 [PMID 11606325, 15883634, 16048257, 17508023, 19602228]; TRPV2 [PMID 15883634, 16048257]; TRPV4 [PMID 15883634, 16048257, 18355916]; TRPV5 [PMID 15883634, 16048257, 23747339]; TRPV6 [PMID 15883634, 16048257, 19996302, 21146870, 30170189].
VDR catalyses a step that precedes the step catalysed by ABCA1 [PMID 20372816, 25498546]; ABCG1 [PMID 20372816, 25498546]; APOA1 [PMID 12531903, 20056921, 20079722, 25498546]; CALY [PMID 27450565, 30753204]; CES1 [PMID 8049197, 11015575, 12773168, 25498546]; COMT [PMID 11160877, 27450565]; CYP11A1 [PMID 10888668, 11226075, 16054388, 16199348, 19900470, 25498546]; CYP27A1 [PMID 8078928, 8443234, 8496670, 9215552, 9660774, 11408283 and 9 more]; CYP3A4 [PMID 25498546]; CYP46A1 [PMID 14640697, 19286353, 25498546]; CYP7A1 [PMID 1175606, 7925343, 11013305, 12700418, 15696852, 25498546]; FGFR4 [PMID 15750181, 25498546]; LCAT [PMID 4847537, 25498546]; LDLR [PMID 12107554, 20079722]; MAOA [PMID 26721607, 27450565]; MAOB [PMID 26721607, 27450565, 30036687]; NPC1 [PMID 16174794, 25498546]; SCT [PMID 16168596, 27450565]; SLC22A3 [PMID 20858707, 27450565]; SLC29A4 [PMID 20858707, 27450565]; SLC6A2 [PMID 11458707, 27450565, 30776375]; SLC6A3 [PMID 17250655, 27450565]; SULT1A1 [PMID 10623578, 27450565]; SULT1A3 [PMID 10623578, 11181495, 14570759, 19646966, 27450565]; TMEM97 [PMID 18070364, 25498546].
VDR changes the state of A2M [PMID 19515364, 20692022, 23433214, 23896426]; ABLIM1 [PMID 19515364, 20692022, 23433214, 28903495]; ACP1 [PMID 19515364, 20692022, 23433214, 28903495]; ADCYAP1R1 [PMID 19515364, 20692022, 23433214, 28903495]; ADD1 [PMID 19515364, 20692022, 23433214, 28903495]; ADGRB2 [PMID 19515364, 20692022, 23433214, 28903495]; ADGRL1 [PMID 19515364, 20692022, 23433214, 28903495]; ADRA1A [PMID 8183249, 20030735, 27450565]; ADRA1B [PMID 9614205, 20030735, 27450565]; ADRA1D [PMID 8183249, 15493479, 20030735, 27450565]; ADRA2A [PMID 10742289, 20030735, 27450565]; ADRA2B [PMID 20030735, 27450565]; ADRA2C [PMID 20030735, 27450565]; ADRB1 [PMID 8096834, 10344530, 14730417, 17200720, 27450565]; ADRB2 [PMID 10344530, 14730417, 24929186, 27450565]; ADRB3 [PMID 1682311, 7815362, 14730417, 27450565]; AFF4 [PMID 19515364, 20692022, 23433214, 28903495]; AGPAT5 [PMID 19515364, 20692022, 23433214, 28903495]; AGT [PMID 19515364, 20692022, 23433214, 23896426]; AGTPBP1 [PMID 19515364, 20692022, 23433214, 28903495]; AKR1C1 [PMID 19515364, 20692022, 23433214, 28903495]; AKR1C2 [PMID 19515364, 20692022, 23433214, 28903495]; ALB [PMID 19515364, 20692022, 23433214, 23896426]; ALCAM [PMID 19515364, 20692022, 23433214, 28903495]; AMN1 [PMID 19515364, 20692022, 23433214, 28903495].
VDR changes the state of ANK2 [PMID 19515364, 20692022, 23433214, 28903495]; ANK3 [PMID 19515364, 20692022, 23433214, 28903495]; ANKRD12 [PMID 19515364, 20692022, 23433214, 28903495]; ANXA2 [PMID 19515364, 20692022, 23433214, 23896426]; AP2A1 [PMID 19515364, 20692022, 23433214, 28903495]; AP2B1 [PMID 19515364, 20692022, 23433214, 28903495]; APBA2 [PMID 19515364, 20692022, 23433214, 28903495]; APCS [PMID 19515364, 20692022, 23433214, 23896426]; APLP2 [PMID 19515364, 20692022, 23433214, 28903495]; APOA1 [PMID 19515364, 20079722, 20692022, 23433214, 23896426]; APOA2 [PMID 19515364, 20692022, 23433214, 23896426]; APP [PMID 12182891, 19515364, 20692022, 23433214, 25673500, 25728017 and 2 more]; ARHGAP1 [PMID 19515364, 20692022, 23433214, 28903495]; ARHGEF12 [PMID 19515364, 20692022, 23433214, 28903495]; ARL1 [PMID 19515364, 20692022, 23433214, 28903495]; ARL5A [PMID 19515364, 20692022, 23433214, 28903495]; ARMC8 [PMID 19515364, 20692022, 23433214, 28903495]; ATF2 [PMID 19515364, 20692022, 23433214, 28903495]; ATP2B4 [PMID 19515364, 20692022, 23433214, 28903495]; ATP5F1C [PMID 19515364, 20692022, 23433214, 28903495]; ATXN2 [PMID 19515364, 20692022, 23433214, 28903495]; AUTS2 [PMID 19515364, 20692022, 23433214, 28903495]; AZGP1 [PMID 19515364, 20692022, 23433214, 23896426]; B3GALNT1 [PMID 19515364, 20692022, 23433214, 28903495]; BAG6 [PMID 19515364, 20692022, 23433214, 28903495].
VDR changes the state of BBX [PMID 19515364, 20692022, 23433214, 28903495]; BCORL1 [PMID 19515364, 20692022, 23433214, 28903495]; BGLAP [PMID 19515364, 20692022, 23433214, 31756223]; BID [PMID 16051694, 25963508]; BLOC1S6 [PMID 19515364, 20692022, 23433214, 28903495]; BTBD10 [PMID 19515364, 20692022, 23433214, 28903495]; BTBD8 [PMID 19515364, 20692022, 23433214, 28903495]; C3 [PMID 19515364, 20692022, 23433214, 23896426]; CABYR [PMID 19515364, 20692022, 23433214, 28903495]; CACHD1 [PMID 19515364, 20692022, 23433214, 28903495]; CADM3 [PMID 19515364, 20692022, 23433214, 28903495]; CADPS [PMID 19515364, 20692022, 23433214, 28903495]; CALML5 [PMID 19515364, 20692022, 23433214, 23896426]; CAMK2D [PMID 19515364, 20692022, 23433214, 28903495]; CAMK2G [PMID 19515364, 20692022, 23433214, 28903495]; CAMLG [PMID 19515364, 20692022, 23433214, 28903495]; CASP1 [PMID 25963508, 36858639]; CASP14 [PMID 19515364, 20692022, 23433214, 23896426]; CASP3 [PMID 15198987, 16051694, 17603292, 19515364, 20692022, 23433214 and 13 more]; CASP9 [PMID 19515364, 20692022, 23433214, 25728017, 29115570]; CBLB [PMID 19515364, 20692022, 23433214, 28903495]; CCL5 [PMID 16782692, 27450565]; CCSER2 [PMID 19515364, 20692022, 23433214, 28903495]; CD200 [PMID 19515364, 20692022, 23433214, 28903495]; CDC16 [PMID 19515364, 20692022, 23433214, 28903495].
VDR changes the state of CEP57 [PMID 19515364, 20692022, 23433214, 28903495]; CES1 [PMID 16282638, 20079722]; CHD3 [PMID 19515364, 20692022, 23433214, 28903495]; CHID1 [PMID 19515364, 20692022, 23433214, 28903495]; CHL1 [PMID 19515364, 20692022, 23433214, 28903495]; CHMP3 [PMID 19515364, 20692022, 23433214, 28903495]; CHST11 [PMID 19515364, 20692022, 23433214, 28903495]; CLASP2 [PMID 19515364, 20692022, 23433214, 28903495]; CLEC4E [PMID 25498546, 26296894]; CLIP2 [PMID 19515364, 20692022, 23433214, 28903495]; CLSTN1 [PMID 19515364, 20692022, 23433214, 28903495]; CLTA [PMID 19515364, 20692022, 23433214, 28903495]; CMC2 [PMID 19515364, 20692022, 23433214, 28903495]; COA8 [PMID 19515364, 20692022, 23433214, 28903495]; COX20 [PMID 19515364, 20692022, 23433214, 28903495]; CP [PMID 15703452, 19515364, 20692022, 23433214, 23896426]; CRACD [PMID 19515364, 20692022, 23433214, 28903495]; CRELD1 [PMID 19515364, 20692022, 23433214, 28903495]; CSTA [PMID 19515364, 20692022, 23433214, 23896426]; CTNND1 [PMID 19515364, 20692022, 23433214, 28903495]; CXCL8 [PMID 27450565]; DAAM1 [PMID 19515364, 20692022, 23433214, 28903495]; DAPK1 [PMID 19515364, 20692022, 23433214, 28903495]; DCD [PMID 19515364, 20692022, 23433214, 23896426]; DENND5A [PMID 19515364, 20692022, 23433214, 28903495].
VDR changes the state of DERL1 [PMID 19515364, 20692022, 23433214, 28903495]; DGUOK [PMID 19515364, 20692022, 23433214, 28903495]; DMAC2 [PMID 19515364, 20692022, 23433214, 28903495]; DMD [PMID 19515364, 20692022, 23433214, 28903495]; DMTN [PMID 19515364, 20692022, 23433214, 28903495]; DNAAF9 [PMID 19515364, 20692022, 23433214, 28903495]; DRD1 [PMID 12887611, 15985612, 27450565]; DRD2 [PMID 19439595, 27450565]; DRD3 [PMID 27450565, 30102254, 31323226]; DRD4 [PMID 27450565, 30102254, 31323226]; DSG1 [PMID 19515364, 20692022, 23433214, 23896426]; DSP [PMID 19515364, 20692022, 23433214, 23896426]; DST [PMID 19515364, 20692022, 23433214, 28903495]; EBF3 [PMID 19515364, 20692022, 23433214, 28903495]; EEF1D [PMID 19515364, 20692022, 23433214, 28903495]; EGLN1 [PMID 19515364, 20692022, 23433214, 28903495]; EHBP1 [PMID 19515364, 20692022, 23433214, 28903495]; ELANE [PMID 20079722, 25920576]; ELAVL2 [PMID 19515364, 20692022, 23433214, 28903495]; ELOC [PMID 19515364, 20692022, 23433214, 28903495]; EPB41 [PMID 19515364, 20692022, 23433214, 28903495]; EPB41L3 [PMID 19515364, 20692022, 23433214, 28903495]; EPS15L1 [PMID 19515364, 20692022, 23433214, 28903495]; EXOC7 [PMID 19515364, 20692022, 23433214, 28903495]; F2 [PMID 19515364, 20692022, 23433214, 23896426].
VDR changes the state of F3 [PMID 23114885, 27450565]; FABP5 [PMID 19515364, 20692022, 23433214, 23896426]; FAM131A [PMID 19515364, 20692022, 23433214, 28903495]; FAM171B [PMID 19515364, 20692022, 23433214, 28903495]; FAS [PMID 16039944, 25728017]; FCHSD2 [PMID 19515364, 20692022, 23433214, 28903495]; FER [PMID 19515364, 20692022, 23433214, 28903495]; FGFR1OP2 [PMID 19515364, 20692022, 23433214, 28903495]; FHL1 [PMID 19515364, 20692022, 23433214, 28903495]; FHOD3 [PMID 19515364, 20692022, 23433214, 28903495]; FLNA [PMID 19515364, 20692022, 23433214, 28903495]; FLOT2 [PMID 19515364, 20692022, 23433214, 28903495]; FLVCR1 [PMID 19515364, 20692022, 23433214, 28903495]; FNBP1L [PMID 19515364, 20692022, 23433214, 28903495]; FNTA [PMID 19515364, 20692022, 23433214, 28903495]; G3BP2 [PMID 19515364, 20692022, 23433214, 28903495]; GAPDH [PMID 19515364, 20692022, 23433214, 23896426]; GC [PMID 19515364, 20692022, 23433214, 23896426]; GCLC [PMID 23377617, 27450565]; GMFB [PMID 19515364, 20692022, 23433214, 28903495]; GNAS [PMID 19515364, 20692022, 23433214, 28903495]; GOLGA4 [PMID 19515364, 20692022, 23433214, 28903495]; GPM6B [PMID 19515364, 20692022, 23433214, 28903495]; GRIA1 [PMID 19515364, 20692022, 23433214, 28903495]; GSDMD [PMID 25963508, 36858639].
VDR changes the state of GSK3B [PMID 19515364, 20692022, 23433214, 28903495]; GSTA4 [PMID 19515364, 20692022, 23433214, 28903495]; HBB [PMID 19515364, 20692022, 23433214, 23896426]; HGSNAT [PMID 19515364, 20692022, 23433214, 28903495]; HIKESHI [PMID 19515364, 20692022, 23433214, 28903495]; HMGCS1 [PMID 19515364, 20692022, 23433214, 28903495]; HMOX1 [PMID 17244614, 25728017]; HNRNPC [PMID 19515364, 20692022, 23433214, 28903495]; HNRNPD [PMID 19515364, 20692022, 23433214, 28903495]; HNRNPM [PMID 19515364, 20692022, 23433214, 28903495]; HNRNPR [PMID 19515364, 20692022, 23433214, 28903495]; HP [PMID 19515364, 20692022, 23433214, 23896426]; HPX [PMID 19515364, 20692022, 23433214, 23896426]; HRAS [PMID 19515364, 20692022, 23433214, 28903495]; HRG [PMID 19515364, 20692022, 23433214, 23896426]; HRNR [PMID 19515364, 20692022, 23433214, 23896426]; HSF1 [PMID 17244614, 25728017]; HSPA1A [PMID 17244614, 25728017]; HSPH1 [PMID 19515364, 20692022, 23433214, 28903495]; HTR3A [PMID 17360702, 27450565]; HTR3B [PMID 17360702, 27450565]; IARS1 [PMID 19515364, 20692022, 23433214, 28903495]; ICAM1 [PMID 23114885, 27450565]; IDI1 [PMID 19515364, 20692022, 23433214, 28903495]; IGF2BP2 [PMID 19515364, 20692022, 23433214, 28903495].
VDR changes the state of IGH [PMID 19515364, 20692022, 23433214, 23896426]; IGHA1 [PMID 19515364, 20692022, 23433214, 23896426]; IGHG4 [PMID 19515364, 20692022, 23433214, 23896426]; IGHM [PMID 19515364, 20692022, 23433214, 23896426]; IGKV3-20 [PMID 19515364, 20692022, 23433214, 23896426]; IGKV3D-15 [PMID 19515364, 20692022, 23433214, 23896426]; IL1B [PMID 20600710, 25728017]; IL6 [PMID 7524564, 15345140, 16462769, 18006204, 19019021, 19183270 and 20 more]; INIP [PMID 19515364, 20692022, 23433214, 28903495]; INPP4A [PMID 19515364, 20692022, 23433214, 28903495]; INS [PMID 18645345, 27450565]; ISCU [PMID 19515364, 20692022, 23433214, 28903495]; ITIH4 [PMID 19515364, 20692022, 23433214, 23896426]; JCHAIN [PMID 19515364, 20692022, 23433214, 23896426]; JUP [PMID 19515364, 20692022, 23433214, 23896426]; KDM1A [PMID 19515364, 20692022, 23433214, 28903495]; KHDRBS3 [PMID 19515364, 20692022, 23433214, 28903495]; KIAA1191 [PMID 19515364, 20692022, 23433214, 28903495]; KIDINS220 [PMID 19515364, 20692022, 23433214, 28903495]; KIF21A [PMID 19515364, 20692022, 23433214, 28903495]; KIF2A [PMID 19515364, 20692022, 23433214, 28903495]; KIF5C [PMID 19515364, 20692022, 23433214, 28903495]; KMT2E [PMID 19515364, 20692022, 23433214, 28903495]; KMT5B [PMID 19515364, 20692022, 23433214, 28903495]; KNG1 [PMID 19515364, 20692022, 23433214, 23896426].
VDR changes the state of KRT1 [PMID 19515364, 20692022, 23433214, 23896426]; KRT10 [PMID 19515364, 20692022, 23433214, 23896426]; KRT14 [PMID 19515364, 20692022, 23433214, 23896426]; KRT15 [PMID 19515364, 20692022, 23433214, 23896426]; KRT16 [PMID 19515364, 20692022, 23433214, 23896426]; KRT17 [PMID 19515364, 20692022, 23433214, 23896426]; KRT2 [PMID 19515364, 20692022, 23433214, 23896426]; KRT5 [PMID 19515364, 20692022, 23433214, 23896426]; KRT6B [PMID 19515364, 20692022, 23433214, 23896426]; KRT6C [PMID 19515364, 20692022, 23433214, 23896426]; KRT9 [PMID 19515364, 20692022, 23433214, 23896426]; KYAT3 [PMID 19515364, 20692022, 23433214, 28903495]; LCORL [PMID 19515364, 20692022, 23433214, 28903495]; LHPP [PMID 19515364, 20692022, 23433214, 28903495]; LIFR [PMID 19515364, 20692022, 23433214, 28903495]; LIMCH1 [PMID 19515364, 20692022, 23433214, 28903495]; LRRC27 [PMID 19515364, 20692022, 23433214, 28903495]; LRRFIP2 [PMID 19515364, 20692022, 23433214, 28903495]; LRRN3 [PMID 19515364, 20692022, 23433214, 28903495]; LSS [PMID 19515364, 20692022, 23433214, 28903495]; MACIR [PMID 19515364, 20692022, 23433214, 28903495]; MAGI1 [PMID 19515364, 20692022, 23433214, 28903495]; MAP4 [PMID 19515364, 20692022, 23433214, 28903495]; MAP4K4 [PMID 19515364, 20692022, 23433214, 28903495]; MAPT [PMID 16180106, 27450565].
VDR changes the state of MARCHF7 [PMID 19515364, 20692022, 23433214, 28903495]; MARK3 [PMID 19515364, 20692022, 23433214, 28903495]; MARK4 [PMID 19515364, 20692022, 23433214, 28903495]; MAST1 [PMID 19515364, 20692022, 23433214, 28903495]; MATR3 [PMID 19515364, 20692022, 23433214, 28903495]; MAZ [PMID 19515364, 20692022, 23433214, 28903495]; MECP2 [PMID 19515364, 20692022, 23433214, 28903495]; MED10 [PMID 19515364, 20692022, 23433214, 28903495]; MED31 [PMID 19515364, 20692022, 23433214, 28903495]; MEGF8 [PMID 19515364, 20692022, 23433214, 28903495]; METTL26 [PMID 19515364, 20692022, 23433214, 28903495]; METTL5 [PMID 19515364, 20692022, 23433214, 28903495]; MFF [PMID 19515364, 20692022, 23433214, 28903495]; MIR9-1HG [PMID 19515364, 20692022, 23433214, 28903495]; MLH1 [PMID 19515364, 20692022, 23433214, 28903495]; MME [PMID 19515364, 20692022, 23433214, 25673500, 25728017]; MMP24 [PMID 19515364, 20692022, 23433214, 28903495]; MOB4 [PMID 19515364, 20692022, 23433214, 28903495]; MRPS11 [PMID 19515364, 20692022, 23433214, 28903495]; MRPS18C [PMID 19515364, 20692022, 23433214, 28903495]; MSI1 [PMID 19515364, 20692022, 23433214, 28903495]; MSL1 [PMID 19515364, 20692022, 23433214, 28903495]; MTA1 [PMID 19515364, 20692022, 23433214, 28903495]; MTDH [PMID 19515364, 20692022, 23433214, 28903495]; MTIF3 [PMID 19515364, 20692022, 23433214, 28903495].
VDR changes the state of MXRA7 [PMID 19515364, 20692022, 23433214, 28903495]; MYC [PMID 23112173]; MYL6 [PMID 19515364, 20692022, 23433214, 28903495]; NAT1 [PMID 20591428, 25728017]; NCDN [PMID 19515364, 20692022, 23433214, 28903495]; NCF1 [PMID 19608869, 25963508]; NCKAP1 [PMID 19515364, 20692022, 23433214, 28903495]; NCOA1 [PMID 19515364, 20692022, 23433214, 28903495]; NEDD4L [PMID 19515364, 20692022, 23433214, 28903495]; NENF [PMID 19515364, 20692022, 23433214, 28903495]; NEO1 [PMID 19515364, 20692022, 23433214, 28903495]; NEPRO [PMID 19515364, 20692022, 23433214, 28903495]; NFKB1 [PMID 16782692, 23114885, 27450565]; NFKBIA [PMID 18515093, 31472180]; NLGN2 [PMID 19515364, 20692022, 23433214, 28903495]; NLGN3 [PMID 19515364, 20692022, 23433214, 28903495]; NOVA1 [PMID 19515364, 20692022, 23433214, 28903495]; NPR2 [PMID 19515364, 20692022, 23433214, 28903495]; NR1I3 [PMID 16051528, 25498546]; NRCAM [PMID 19515364, 20692022, 23433214, 28903495]; NREP [PMID 19515364, 20692022, 23433214, 28903495]; NRXN1 [PMID 19515364, 20692022, 23433214, 28903495]; NRXN2 [PMID 19515364, 20692022, 23433214, 28903495]; NRXN3 [PMID 19515364, 20692022, 23433214, 28903495]; NT5C2 [PMID 19515364, 20692022, 23433214, 28903495].
VDR changes the state of NTRK2 [PMID 19515364, 20692022, 23433214, 28903495]; OCRL [PMID 19515364, 20692022, 23433214, 28903495]; OLA1 [PMID 19515364, 20692022, 23433214, 28903495]; ORC4 [PMID 19515364, 20692022, 23433214, 28903495]; ORM1 [PMID 19515364, 20692022, 23433214, 23896426]; ORM2 [PMID 19515364, 20692022, 23433214, 23896426]; OS9 [PMID 19515364, 20692022, 23433214, 28903495]; OSBPL9 [PMID 19515364, 20692022, 23433214, 28903495]; OXR1 [PMID 19515364, 20692022, 23433214, 28903495]; PAFAH1B1 [PMID 19515364, 20692022, 23433214, 28903495]; PAPOLA [PMID 19515364, 20692022, 23433214, 28903495]; PAQR3 [PMID 19515364, 20692022, 23433214, 28903495]; PARK7 [PMID 23792957, 25728017]; PARP1 [PMID 15198987, 17603292, 19410601, 19515364, 20692022, 22987761 and 5 more]; PCM1 [PMID 19515364, 20692022, 23433214, 28903495]; PDCD4 [PMID 19515364, 20692022, 23433214, 28903495]; PDE9A [PMID 19515364, 20692022, 23433214, 28903495]; PI4KB [PMID 19515364, 20692022, 23433214, 28903495]; PIGX [PMID 19515364, 20692022, 23433214, 28903495]; PIP [PMID 19515364, 20692022, 23433214, 23896426]; PITHD1 [PMID 19515364, 20692022, 23433214, 28903495]; PKIA [PMID 19515364, 20692022, 23433214, 28903495]; PLGRKT [PMID 19515364, 20692022, 23433214, 28903495]; PLXNB2 [PMID 19515364, 20692022, 23433214, 28903495]; PNISR [PMID 19515364, 20692022, 23433214, 28903495].
VDR changes the state of POLDIP3 [PMID 19515364, 20692022, 23433214, 28903495]; POSTN [PMID 19515364, 20692022, 23433214, 28903495]; PPARA [PMID 11779144, 25498546]; PPP2R3C [PMID 19515364, 20692022, 23433214, 28903495]; PPP2R5C [PMID 19515364, 20692022, 23433214, 28903495]; PPP6C [PMID 19515364, 20692022, 23433214, 28903495]; PREPL [PMID 19515364, 20692022, 23433214, 28903495]; PRL [PMID 19515364, 20692022, 23433214, 32004626]; PRMT9 [PMID 19515364, 20692022, 23433214, 28903495]; PSMA5 [PMID 19515364, 20692022, 23433214, 28903495]; PSMB7 [PMID 19515364, 20692022, 23433214, 28903495]; PSMD13 [PMID 19515364, 20692022, 23433214, 28903495]; PTK2 [PMID 16051694, 16823075, 17136323, 18194434, 19410601, 19515364 and 14 more]; PTPMT1 [PMID 19515364, 20692022, 23433214, 28903495]; PTPRF [PMID 19515364, 20692022, 23433214, 28903495]; PTS [PMID 19515364, 20692022, 23433214, 28903495]; PUF60 [PMID 19515364, 20692022, 23433214, 28903495]; PZP [PMID 19515364, 20692022, 23433214, 23896426]; R3HDM2 [PMID 19515364, 20692022, 23433214, 28903495]; RAB1A [PMID 19515364, 20692022, 23433214, 28903495]; RAB30 [PMID 19515364, 20692022, 23433214, 28903495]; RAB3GAP1 [PMID 19515364, 20692022, 23433214, 28903495]; RAD23B [PMID 19515364, 20692022, 23433214, 28903495]; RALGDS [PMID 19515364, 20692022, 23433214, 28903495]; RALGPS1 [PMID 19515364, 20692022, 23433214, 28903495].